Relations of Homo sapiens CACNG5 in Comparative Toxicogenomics Database, through Pathway Commons
Pathway Commons computed the links between genes from records about chemicals. Many just mean that two genes share a chemical or a treatment in the cited papers.

CACNG5 is affected by Arsenic [PMID 25304211]; Arsenic Trioxide [PMID 20458559]; CGP 52608 [PMID 28238834]; N-methyl-4-phenylpyridinium [PMID 24810058]; Resveratrol [PMID 23557933]; S-(1,2-dichlorovinyl)-L-cysteine [PMID 35811015]; aflatoxin B1 [PMID 27153756]; benzo[a]pyrene [PMID 27901495]; bis(2-ethylhexyl) phthalate [PMID 31163220]; bisphenol A [PMID 31601247]; cobalt dichloride [PMID 20105288]; fulvestrant [PMID 31601247].
CACNG5 is in a complex with RORA.